Data on one enzyme class from the literature (BRENDA)
Reaction: Hydrolysis of (1->2)-alpha-D-glucosidic linkages at the branch points of dextrans and related polysaccharides, producing free D-glucose

Mitsuishi,Y.; Kobayashi, M.; Matsuda, K. Dextran alpha-1,2 debranching enzyme from Flavobacterium sp. M-73: Its production and purification (1979), Agric. Biol. Chem., 43, 2283-2290.
Organisms: Flavobacterium sp.
Natural substrates and products: hydrolysis of alpha-1,2-glucosidic linkages at branching points of dextran
Substrates and products: dextran + H2O -> alpha-D-glucose (B-1299, soluble, major linkages: alpha-1,6-, alpha-1,3-, alpha-1,2-, most effective substrate for induction of enzyme; product: hydrolysis of 1,2-alpha-D-glucosidic linkages at the branched points, producing free D-glucose); dextran + H2O -> alpha-D-glucose (clinical dextran, major linkages: alpha-1,6-, alpha-1,3-, 55% as effective as soluble dextran for induction of enzyme; product: hydrolysis of 1,2-alpha-D-glucosidic linkages at the branched points, producing free D-glucose); effect of different carbon sources on enzyme activity, no activity with alpha-1,3-glucan, starch, glucose or sucrose; mutan IG-1 + H2O -> ? (major linkages: alpha-1,3-, alpha-1,6-, 18% as effective as soluble dextran for induction of enzyme)
Activators (+): effect of different carbon sources on enzyme activity, inducibility of enzyme
Specific activity: 66 µmol/min/mg (pH 5.6, 40°C)
Subunits: x * 125000, SDS-PAGE
Molecular weight: 125000 Da (x * 125000, SDS-PAGE)
pH optimum: 5.6 (assay at)
Temperature optimum: 40 °C (assay at)
Purification: 2750fold

Mitsuishi , M.Y.; Kobayashi , K.M.; Matsuda , M.K. Dextran alpha-(1 yields 2)-debranching enzyme from Flavobacterium Sp. M-73. Properties and mode of action (1980), Carbohydr. Res., 83, 303-313.
Organisms: Flavobacterium sp.
Substrates and products: 2(3),2(4)-di-O-alpha-glucosyl-isomaltotetraose + H2O -> isomaltotetraose + 2 alpha-D-glucose; 2(3)-O-alpha-D-glucosyl-isomaltotetraose + H2O -> isomaltotetraose + alpha-D-glucose; 2(3)-O-alpha-D-glucosyl-isomaltotriose + H2O -> isomaltotriose + alpha-D-glucose; B-1298 soluble dextran + H2O -> D-glucose + ? (incubation at 40°C for 24 h, specifically splitz alpha-1,2-glucosidic linkages); B-1299 soluble dextran + H2O -> D-glucose + ? (incubation at 40°C for 24 h); B-1397 soluble dextran + H2O -> D-glucose + ? (incubation at 40°C for 24 h)
Inhibitors (-): Al3+ (1.33 mM, 0.9% relative activity); Cu2+ (1.33 mM, 1.7% relative activity); D-glucono-1,5-lactone (strong inhibitor, 34.2% relative activity); Fe3+ (1.33 mM, 2.6% relative activity); Hg2+ (1.33 mM, 1.2% relative activity); iodoacetic acid (still 60.1% relative activity); Sodium dodecyl sulfate (strong inhibitor, 37.9% relative activity)
KM: 0.21 mM for B-1298 soluble dextran (mg/ml); 0.27 mM for B-1299 soluble dextran (mg/ml); 0.91 mM for B-1397 soluble dextran (mg/ml)
Specific activity: 5.8 micro-g glucose/ml, substrate B-1298 soluble dextran; 5.8 micro-g glucose/ml, substrate B-1299 soluble dextran; 5.8 micro-g glucose/ml, substrate B-1397 soluble dextran
Molecular weight: 125000 Da (gel electrophoresis)
pH optimum: 6 (highest activity)
Temperature optimum: 45 °C
pH stability: 6.5-9 (incubation at 4°C for 24 h)
Thermal stability: 40 °C (up to 40°C on heating for 10 min)

Enzyme: EC 3.2.1.115: branched-dextran exo-1,2-alpha-glucosidase.
Class: Hydrolases > Glycosylases > Glycosidases, i.e. enzymes that hydrolyse O- and S-glycosyl compounds
Synonyms: dextran 1,2-alpha glucosidase, dextran alpha-(1-->2)-debranching enzyme, dextran alpha-1,2 debranching enzyme, dextranase I, dextranhydrolase, glucosidase, dextran 1,2-alpha
BRENDA pathways: non-pathway related
Mitsuishi  1980, Names used: dextran alpha-(1-->2)-debranching enzyme; dextranhydrolase